Pathway: L-fucose metabolism
Organism: Salmonella choleraesuis (strain SC-B67)

Class: Carbohydrate metabolism

Member: L-fucose mutarotase, gene fucU (SCH_2918), UniProt Q57KD8, EC 5.1.3.29
  alpha-L-fucose = beta-L-fucose [RHEA:25580]
  Location: Cytoplasm
  Function: Involved in the anomeric conversion of L-fucose.
  Evidence for the pathway: by sequence model
